Organism: Mus musculus

Receptors in cell-cell communication lists:
- Insr (Insulin receptor): listed by Cain 2020, LIANA mouse consensus, Skelly 2018
- Itga1 (Integrin alpha-1): listed by Cain 2020, LIANA mouse consensus, Skelly 2018
- Itgb5 (Integrin beta-5): listed by Cain 2020, LIANA mouse consensus, Skelly 2018

Ligand: Sorbs1
Protein name: Sorbin and SH3 domain-containing protein 1